MNXR145996: Phenylphosphate synthase

Reaction: 2 H(+) + phenyl phosphate + AMP + phosphate = phenol + ATP + H2O
Mass and charge balanced.
Compounds:
- H(+) (MNXM1; mnx:PROTON), H, charge 1, SMILES [H+]
- phenyl phosphate (MNXM5261; chebi:193089), C6H5O4P, charge -2, SMILES O=P([O-])([O-])OC1=CC=CC=C1
- AMP (MNXM728294; chebi:456215), C10H12N5O7P, charge -2, SMILES NC1=NC=NC2=C1N=CN2[C@@H]1O[C@H](COP(=O)([O-])[O-])[C@@H](O)[C@H]1O
- phosphate (MNXM9; chebi:43474), HO4P, charge -2, SMILES [H]OP(=O)([O-])[O-]
- phenol (MNXM320; chebi:15882), C6H6O, charge 0, SMILES OC1=CC=CC=C1
- ATP (MNXM3; chebi:30616), C10H12N5O13P3, charge -4, SMILES NC1=NC=NC2=C1N=CN2[C@@H]1O[C@H](COP(=O)([O-])OP(=O)([O-])OP(=O)([O-])[O-])[C@@H](O)[C@H]1O
- H2O (WATER; mnx:WATER), H2O, charge 0, SMILES [H]O[H]
EC numbers: 2.7.1.238 (phenol phosphorylase); 2.7.9.-

The same reaction in each source database:
- BiGG PHEPS (Phenylphosphate synthase): AMP C10H12N5O7P + 2 H+ + Phosphate + Phenylphosphate = ATP C10H12N5O13P3 + H2O H2O + Phenol
- KEGG R05625 (ATP:phenol phosphotransferase (AMP-forming)): Phenol + ATP + H2O <=> Phenolic phosphate + AMP + Orthophosphate
- MetaCyc PHENOLPHOS-RXN (phenol kinase): phenol + ATP + H2O => phenyl phosphate + AMP + phosphate + 2 H+
- Rhea 73839: phenol + ATP + H2O = phenyl phosphate + AMP + phosphate + 2 H(+)
- ModelSEED rxn12009 (Phenylphosphate synthase; R05625): H2O + ATP + Phenol = Phosphate + AMP + 3 H+ + Phenylphosphate
